Pathway: (R)-pantothenate biosynthesis
Organism: Leptospira borgpetersenii serovar Hardjo-bovis (strain L550)

Class: Cofactor biosynthesis

Sub-pathway: (R)-pantoate from 3-methyl-2-oxobutanoate
Step 1 of 2: 3-methyl-2-oxobutanoate hydroxymethyltransferase, gene panB (LBL_2729), UniProt Q04XX5, EC 2.1.2.11
  (6R)-5,10-methylene-5,6,7,8-tetrahydrofolate + 3-methyl-2-oxobutanoate + H2O = 2-dehydropantoate + (6S)-5,6,7,8-tetrahydrofolate [RHEA:11824]
  Cofactors: Mg(2+)
  Location: Cytoplasm
  Evidence for the pathway: by sequence model

Sub-pathway: beta-alanine from L-aspartate
Step 1 of 1: Aspartate 1-decarboxylase, gene panD (LBL_1285), UniProt Q052G3, EC 4.1.1.11
  L-aspartate + H(+) = beta-alanine + CO2 [RHEA:19497]
  Cofactors: pyruvate
  Location: Cytoplasm
  Function: Catalyzes the pyruvoyl-dependent decarboxylation of aspartate to produce beta-alanine.
  Evidence for the pathway: by sequence model

Sub-pathway: (R)-pantothenate from (R)-pantoate and beta-alanine
Step 1 of 1: Pantothenate synthetase, gene panC (LBL_1886), UniProt Q050C4, EC 6.3.2.1
  (R)-pantoate + beta-alanine + ATP = (R)-pantothenate + AMP + diphosphate + H(+) [RHEA:10912]
  Location: Cytoplasm
  Function: Catalyzes the condensation of pantoate with beta-alanine in an ATP-dependent reaction via a pantoyl-adenylate intermediate.
  Evidence for the pathway: by sequence model
